Lipid IV(A) biosynthesis in Shewanella amazonensis (strain ATCC BAA-1098 / SB2B)

Class: Glycolipid biosynthesis

Sub-pathway: lipid IV(A) from (3R)-3-hydroxytetradecanoyl-[acyl-carrier-protein] and UDP-N-acetyl-alpha-D-glucosamine
Step 2 of 6: UDP-3-O-acyl-N-acetylglucosamine deacetylase, gene lpxC (Sama_0359), UniProt A1S2G4, EC 3.5.1.108
  a UDP-3-O-[(3R)-3-hydroxyacyl]-N-acetyl-alpha-D-glucosamine + H2O = a UDP-3-O-[(3R)-3-hydroxyacyl]-alpha-D-glucosamine + acetate [RHEA:67816]
  Cofactors: Zn(2+)
  Function: Catalyzes the hydrolysis of UDP-3-O-myristoyl-N-acetylglucosamine to form UDP-3-O-myristoylglucosamine and acetate, the committed step in lipid A biosynthesis.
  Evidence for the pathway: by sequence model
Step 4 of 6: UDP-2,3-diacylglucosamine hydrolase, gene lpxH (Sama_1219), UniProt A1S4X0, EC 3.6.1.54
  UDP-2-N,3-O-bis[(3R)-3-hydroxytetradecanoyl]-alpha-D-glucosamine + H2O = 2-N,3-O-bis[(3R)-3-hydroxytetradecanoyl]-alpha-D-glucosaminyl 1-phosphate + UMP + 2 H(+) [RHEA:25213]
  Cofactors: Mn(2+)
  Location: Cell inner membrane; Peripheral membrane protein; Cytoplasmic side
  Function: Hydrolyzes the pyrophosphate bond of UDP-2,3-diacylglucosamine to yield 2,3-diacylglucosamine 1-phosphate (lipid X) and UMP by catalyzing the attack of water at the alpha-P atom. Involved in the biosynthesis of lipid A, a phosphorylated glycolipid that anchors the lipopolysaccharide to the outer membrane of the cell.
  Evidence for the pathway: by sequence model
Step 6 of 6: Tetraacyldisaccharide 4'-kinase, gene lpxK (Sama_1338), UniProt A1S589, EC 2.7.1.130
  a lipid A disaccharide + ATP = a lipid IVA + ADP + H(+) [RHEA:67840]
  Evidence for the pathway: by sequence model
